Organism: Escherichia coli K-12
Assembly: Heterotetramer

Components:
magnesium(2+) (CHEBI:18420)
pantetheine 4'-phosphate(2-) (CHEBI:47942), 2 copies
2,3-dihydroxybenzoyl 5'-adenylate(1-) (CHEBI:57417)
entB (Enterobactin synthase component B, UniProt P0ADI4), 2 copies
entE (Enterobactin synthase component E, UniProt P10378), 2 copies

Rhea reactions: RHEA:48604
PDB structures: 3rg2, 4iz6
Evidence: physical interaction evidence used in manual assertion (ECO:0000353); intact:EBI-25570386
References: PMID 19699210, PMID 23897471, PMID 22365602

Complex: entBE aryl carrier complex
Complex Portal accession: CPX-5748

Required for a step in the synthesis of enterobactin (CHEBI:28855), a catecholate-type siderophore. entE-2,3-dihydroxy-benzoate (DHB, CHEBI:36654) -AMP binds to dimeric phosphopantetheinylated entB, resulting in the transfer of DHB to the phosphopantetheine group on Ser-245 of entB, resulting in the production of acyl-entB; this is followed by release of AMP from entE and dissociation of entE from the complex

Gene Ontology: enterobactin biosynthetic process (GO:0009239); acyl carrier activity (GO:0000036)